EC 1.14.15.7: choline monooxygenase (BRENDA)
Synonyms: AhCMO, AnCMO, ApCMO, choline monooxygenase, choline oxygenase, CMO, EC 1.14.14.4
MetaCyc pathways: glycine betaine biosynthesis III (plants)
KEGG pathways: Glycine, serine and threonine metabolism

Lerma, C.; Hanson, A.D.; Rhodes, D. Oxygen-18 and deuterium labeling studies of choline oxidation by spinach and sugar beet (1988), Plant Physiol., 88, 695-702.
Organisms: Beta vulgaris, Spinacia oleracea
Protein: sugar beet, cv. Great Western D-2 [Beta vulgaris]; spinach, cv. Savoy Hybrid 612 [Spinacia oleracea]
Substrates and products: choline + O2 + reduced ferredoxin -> betaine aldehyde hydrate + oxidized ferredoxin [Beta vulgaris, Spinacia oleracea]
Localisation: chloroplast [Spinacia oleracea]

Brouquisse, R.; Weigel, P.; Rhodes, D.; Yocum, C.F.; Hanson, A.D. Evidence for a ferredoxin-dependent choline monooxygenase from spinach chloroplast stroma (1989), Plant Physiol., 90, 322-329.
Organisms: Spinacia oleracea
Protein: spinach, cv. Savoy Hybrid 612
Substrates and products: choline + O2 + reduced ferredoxin -> betaine aldehyde hydrate + oxidized ferredoxin
Cofactors: Ferredoxin (ferredoxin is reduced via NADPH and ferredoxin-NADP+ reductase); O2 (half-maximal rate with a O2 partial pressure of 2kPa, corresponding to an concentration of 0.025 mM)
Metals and ions: Ca2+ (10 mM Ca2+ can replace Mg2+); Mg2+ (maximum activity with more than 10 mM); Mn2+, Cu2+ or Co2+ have no effect on activity
Activators (+): catalase (stimulation of activity by countering negative effects of H2O2 produced by ferredoxin autoxidation)
Inhibitors (-): betaine (300 mM betaine give 50% inhibition); Zn2+ (10 mM inhibits activity)
KM: 0.1 mM for choline (reduced ferredoxin provided by NADPH/ferredoxin-NADP+ reductase or reconstituted chloroplasts)
Specific activity: 0.00025 µmol/min/mg (activity varies with leaf age); 0.00058 µmol/min/mg (after salinization of plants with 200 mM NaCl for two weeks)
Localisation: chloroplast (in stromal fraction of chloroplasts)
Molecular weight: 45000 Da (SDS-PAGE); 98000 Da (gel filtration with Ultrogel AcA 34)
pH optimum: 7.7 (reduced ferredoxin provided by NADPH/ferredoxin-NADP+ reductase or reconstituted chloroplasts)

Burnet, M.; Lafontaine, P.J.; Hanson, A.D. Assay, purification, and partial characterization of choline monooxygenase from spinach (1995), Plant Physiol., 108, 581-588.
Organisms: Spinacia oleracea
Protein: spinach, cv. Savoy Hybrid 612
Substrates and products: choline + O2 + reduced ferredoxin -> betaine aldehyde hydrate + oxidized ferredoxin
Inhibitors (-): (NH4)2SO4 (more than 50% inhibition at 25 mM); Chlorocholine (98% inhibition at 2.5 mM); diethylcholine (58% inhibition at 5 mM); ethylcholine (88% inhibition at 5 mM); N,N-dimethyldiethanolamine (32% inhibition at 5 mM); sulfocholine (65% inhibition at 2.5 mM); triethylcholine (43% inhibition at 5 mM); trimethylaminobutanol (15% inhibition at 2.5 mM); trimethylaminopropanol (27% inhibition at 2.5 mM)
Storage: -20°C, 50% glycerol, 1 month, without loss of activity

Rathinasabapathi, B.; Burnet, M.; Russell, B.L.; Gage, D.A.; Liao, P.C.; Nye, G.J.; Scott, P.; Golbeck, J.H.; Hanson, A.D. Choline monooxygenase, an unusual iron-sulfur enzyme catalyzing the first step of glycine betaine synthesis in plants: prosthetic group characterization and cDNA cloning (1997), Proc. Natl. Acad. Sci. USA, 94, 3454-3458.
Organisms: Spinacia oleracea
Protein: CMO (O04121) (spinach, cv. Savoy Hybrid 612)
Molecular weight: 42860 Da (MALDI-MS after fractionation with HPLC); 42880 Da (prediction from cloned polypeptide); 133000 Da (gel filtration with tandem Superose 12-Superdex 200); 135000 Da (native electrophoresis)

Russell, B.L.; Rathinasabapathi, B.; Hanson, A.D. Osmotic stress induces expression of choline monooxygenase in sugar beet and amaranth (1998), Plant Physiol., 116, 859-865.
Organisms: Amaranthus caudatus, Beta vulgaris
Protein: amaranth, cv. RRC 1036 [Amaranthus caudatus]
Specific activity: 0.00003 µmol/min/mg (in leaves of untreated plants) [Beta vulgaris]; 0.000036 µmol/min/mg (in leaves of untreated plants) [Amaranthus caudatus]; 0.0001 µmol/min/mg (in leaves of plants after salinization with 300 mM NaCl for three days) [Amaranthus caudatus]; 0.00012 µmol/min/mg (in roots of untreated plants and after salinization with 100 mM NaCl for three days) [Beta vulgaris]; 0.00018 µmol/min/mg (in leaves of plants after salinization with 100 mM NaCl for three days) [Beta vulgaris]; 0.00024 µmol/min/mg (in leaves of plants after salinization with 400 mM NaCl for three days) [Beta vulgaris]; 0.00048 µmol/min/mg (in roots of plants after salinization with 400 mM NaCl for three days) [Beta vulgaris]

Meng, Y.L.; Wang, Y.M.; Zhang, B.; Nii, N. Isolation of a choline monooxygenase cDNA clone from Amaranthus tricolor and its expressions under stress conditions (2001), Cell Res., 11, 187-193.
Organisms: Amaranthus tricolor
Protein: CMO (Q93XE1)
Natural substrates and products: choline + O2 + reduced ferredoxin -> betaine aldehyde hydrate + H2O + oxidized ferredoxin
Source tissue: leaf (expression is induced by salt, drought and heat stress)
Names used: CMO

Hibino, T.; Waditee, R.; Araki, E.; Ishikawa, H.; Aoki, K.; Tanaka, Y.; Takabe, T. Functional characterization of choline monooxygenase, an enzyme for betaine synthesis in plants (2002), J. Biol. Chem., 277, 41352-41360.
Organisms: Spinacia oleracea
Protein: CMO (O04121)
Natural substrates and products: choline + O2 + reduced ferredoxin -> betaine aldehyde hydrate + H2O + oxidized ferredoxin
Metals and ions: Iron (enzyme contains a Rieske-type iron-sulfur center)
Source tissue: leaf
Variants: C181A (second Cys in the putative consensus sequence for coordination of Rieske-type cluster to Ser, Ala and Thr, essential for activity); C181S (second Cys in the putative consensus sequence for coordination of Rieske-type cluster to Ser, Ala and Thr, essential for activity); C181T (second Cys in the putative consensus sequence for coordination of Rieske-type cluster to Ser, Ala and Thr, essential for activity); H287A (first His in the putative consensus sequence for coordination of mononuclear non-heme Fe to Gly, Ala, and Val, His-287 is essential for activity); H287G (first His in the putative consensus sequence for coordination of mononuclear non-heme Fe to Gly, Ala, and Val, His-287 is essential for activity); H287V (first His in the putative consensus sequence for coordination of mononuclear non-heme Fe to Gly, Ala, and Val, His-287 is essential for activity)
Cloning: expression in Escherichia coli, Synechococcus sp. PCC7942 and Arabidopsis thaliana
Names used: CMO

Wang, L.W.; Showalter, A.M. Cloning and salt-induced, ABA-independent expression of choline mono-oxygenase in Atriplex prostrata (2004), Physiol. Plant., 120, 405-412.
Organisms: Atriplex prostrata
Protein: Q8RXB4
Natural substrates and products: choline + O2 + reduced ferredoxin -> betaine aldehyde hydrate + H2O + oxidized ferredoxin
Metals and ions: Iron (deduced amino acid sequence reveals a Rieske-type, i.e. [2Fe-2S], cluster motif)
Source tissue: leaf (ApCMO expression is induced by salt-stress); stem (ApCMO expression is induced by salt-stress)
Names used: ApCMO

Tabuchi, T.; Kawaguchi, Y.; Azuma, T.; Nanmori, T.; Yasuda, T. Similar regulation patterns of choline monooxygenase, phosphoethanolamine N-methyltransferase and S-adenosyl-L-methionine synthetase in leaves of the halophyte Atriplex nummularia L (2005), Plant Cell Physiol., 46, 505-513.
Organisms: Atriplex nummularia
Protein: AnCMO (Q7XZR0)
Natural substrates and products: choline + O2 + reduced ferredoxin -> betaine aldehyde hydrate + H2O + oxidized ferredoxin
Source tissue: leaf (expression is induced by salt stress, AnCMO transcript is regulated on a daily, i.e. circardian rhythm); stem (expression is induced by salt stress)
Cloning: expression in Escherichia coli
Purification: recombinant AnCMO
Names used: AnCMO

Shirasawa, K.; Takabe, T.; Takabe, T.; Kishitani, S. Accumulation of glycinebetaine in rice plants that overexpress choline monooxygenase from spinach and evaluation of their tolerance to abiotic stress (2006), Ann. Bot., 98, 565-571.
Organisms: no activity in Oryza sativa, Spinacia oleracea
Natural substrates and products: choline + O2 + reduced ferredoxin -> betaine aldehyde hydrate + H2O + oxidized ferredoxin (step in biosynthesis of glycinebetaine) [Spinacia oleracea]
Substrates and products: choline + O2 + reduced ferredoxin -> betaine aldehyde hydrate + H2O + oxidized ferredoxin [Spinacia oleracea]
Cofactors: Ferredoxin [Spinacia oleracea]
Variants: transgenic Oryza sativa plant seedlings overexpressing the spinach enzyme show accumulation of glycinebetaine and increased resistance to abiotic stress, e.g. salt stress and temperature stress, several lines, overview [Spinacia oleracea]
Cloning: overexpression in Oryza sativa by Agrobacterium tumefaciens-mediated transformation, single copy of the transgene [Spinacia oleracea]
Names used: CMO [Spinacia oleracea]

Bhuiyan, N.H.; Hamada, A.; Yamada, N.; Rai, V.; Hibino, T.; Takabe, T. Regulation of betaine synthesis by precursor supply and choline monooxygenase expression in Amaranthus tricolor (2007), J. Exp. Bot., 58, 4203-4212.
Organisms: Amaranthus tricolor
Natural substrates and products: choline + O2 + reduced ferredoxin + H+ -> betaine aldehyde hydrate + H2O + oxidized ferredoxin (the enzyme is a key enzyme in betaine synthesis, betaine is synthesized upon abiotic stress via choline oxidation, pathway regulation, overview)
Substrates and products: choline + O2 + reduced ferredoxin + H+ -> betaine aldehyde hydrate + H2O + oxidized ferredoxin
Cofactors: reduced ferredoxin
Cloning: expression analysis at normal and abiotic stress conditions, overview
Names used: CMO

Luo, D.; Niu, X.; Wang, Y.; Zheng, W.; Chang, L.; Wang, Q.; Wei, X.; Yu, G.; Lu, B.R.; Liu, Y. Functional defect at the rice choline monooxygenase locus from an unusual post-transcriptional processing is associated with the sequence elements of short-direct repeats (2007), New Phytol., 175, 439-447.
Organisms: Oryza sativa
Protein: cmo1 (Q7XB43)
Natural substrates and products: choline + O2 + reduced ferredoxin + H+ -> betaine aldehyde hydrate + H2O + oxidized ferredoxin; choline monooxygenase and two betaine aldehyde dehydrogenase homologues are required for glycine betaine synthesis, pathway overview
Variants: functional defect at the rice choline monooxygenase locus from an unusual post-transcriptional processing is associated with the sequence elements of short-direct repeats, production of incorrect CMO transcripts results in a deficiency of the full-length CMO protein and probably reduces glycine betaine accumulation, overview
Cloning: DNA and amino acid sequence determination and analysis, genetic structure, most rice CMO transcripts are processed incorrectly, retaining introns or deleted of coding sequences, the unusual deletion events occurr at sequence elements of the short-direct repeats
Names used: CMO

Zhang, J.; Tan, W.; Yang, X.H.; Zhang, H.X. Plastid-expressed choline monooxygenase gene improves salt and drought tolerance through accumulation of glycine betaine in tobacco (2008), Plant Cell Rep., 27, 1113-1124.
Organisms: Beta vulgaris
Natural substrates and products: choline + O2 + reduced ferredoxin + H+ -> betaine aldehyde hydrate + H2O + oxidized ferredoxin (the enzyme is involved in biosynthesis of glycine betaine, overview); plastid-expressed choline monooxygenase gene improves salt and drought tolerance through accumulation of glycine betaine in tobacco
Substrates and products: choline + O2 + reduced ferredoxin + H+ -> betaine aldehyde hydrate + H2O + oxidized ferredoxin
Localisation: chloroplast
Variants: overexpression of enzyme of the glycine betaine synthesis pathway increase the tolerance to abiotic stress, i.e. salt and drought stresses, and toxic concentrations of choline, phenotype, overview
Cloning: expression of CMO via plastid genetic engineering in transgenic Nicotiana tabacum cv. Wisconsin 38 plants, which show accumulation of glycine betaine and increased tolerance to abiotic stress
Names used: CMO

Yamada, N.; Promden, W.; Yamane, K.; Tamagake, H.; Hibino, T.; Tanaka, Y.; Takabe, T. Preferential accumulation of betaine uncoupled to choline monooxygenase in young leaves of sugar beet--importance of long-distance translocation of betaine under normal and salt-stressed conditions (2009), J. Plant Physiol., 166, 2058-2070.
Organisms: Beta vulgaris
Natural substrates and products: choline + O2 + reduced ferredoxin + H+ -> betaine aldehyde hydrate + H2O + oxidized ferredoxin
Cofactors: Ferredoxin; iron-sulfur centre
Expression: up-regulated (level of choline monooxygenase in expanded leaves increases significantly on salt stress)
Source tissue: leaf; seed
Names used: choline monooxygenase; CMO

Zhang, H.; Dong, H.; Li, W.; Sun, Y.; Chen, S.; Kong, X. Increased glycine betaine synthesis and salinity tolerance in AhCMO transgenic cotton lines (2009), Mol. Breed., 23, 289-298.
Organisms: Atriplex hortensis
Protein: CMO (Q9LKN0)
Natural substrates and products: choline + O2 + reduced ferredoxin + H+ -> betaine aldehyde hydrate + H2O + oxidized ferredoxin
Cofactors: Ferredoxin
Localisation: chloroplast
Cloning: Gossypium hirsutum is transformed with the Atriplex hortensis CMO gene mediated by Agrobacterium tumefaciens
Application: agriculture (enhancing glycine betaine synthesis is one of the most promising ways to improve salt tolerance in cotton)
Names used: AhCMO; choline monooxygenase; CMO

Park, J.; Okita, T.; Edwards, G. Salt tolerant mechanisms in single-cell C4 species Bienertia sinuspersici and Suaeda aralocaspica (Chenopodiaceae) (2009), Plant Sci., 176, 616-626.
Organisms: Bienertia sinuspersici, Suaeda aralocaspica
Natural substrates and products: choline + O2 + reduced ferredoxin + H+ -> betaine aldehyde hydrate + H2O + oxidized ferredoxin [Bienertia sinuspersici, Suaeda aralocaspica]
Cofactors: Ferredoxin [Bienertia sinuspersici, Suaeda aralocaspica]
Expression: up-regulated (level of choline monooxygenase increases under salt stress) [Bienertia sinuspersici, Suaeda aralocaspica]
Localisation: chloroplast [Bienertia sinuspersici, Suaeda aralocaspica]
Source tissue: leaf [Bienertia sinuspersici, Suaeda aralocaspica]
Molecular weight: 49000 Da (determined by SDS-PAGE and Western Blot analysis) [Bienertia sinuspersici, Suaeda aralocaspica]
Cloning: into a TA cloning system for sequencing [Bienertia sinuspersici, Suaeda aralocaspica]
Purification: extracts are prepared [Bienertia sinuspersici, Suaeda aralocaspica]
Names used: choline monooxygenase [Bienertia sinuspersici, Suaeda aralocaspica]; CMO [Bienertia sinuspersici, Suaeda aralocaspica]

Wu, S.; Su, Q.; An, L.J. Isolation of choline monooxygenase (CMO) gene from Salicornia europaea and enhanced salt tolerance of transgenic tobacco with CMO genes (2010), Indian J. Biochem. Biophys., 47, 298-305.
Organisms: Salicornia europaea
Protein: CMO (Q5MAD4) (gene CMO)
Function: physiological function (the enzyme catalyzes the first step in the biosynthesis of glycinebetaine from cholesterol via betaine aldehyde. Glycine betaine is an osmoprotectant that accumulates in case of high salinity, and drought or cold stress)
Subunits: x * 42800, sequence calculation
Molecular weight: 42800 Da (x * 42800, sequence calculation)
Cloning: gene CMO, DNA and amino acid sequence determination and analysis, phylogenetic tree, recombinant expression in transgenic Nicotiana tabacum plants via Agrobacterium tumefaciens strain LBA4404 transfection system leading to increased salt tolerance in the transgenic plants
Names used: CMO

Bao, Y.; Zhao, R.; Li, F.; Tang, W.; Han, L. Simultaneous expression of Spinacia oleracea chloroplast choline monooxygenase (CMO) and betaine aldehyde dehydrogenase (BADH) genes contribute to dwarfism in transgenic Lolium perenne (2011), Plant Mol. Biol. Rep., 29, 379-388.
Organisms: Spinacia oleracea
Function: metabolism (choline monooxygenase and betaine aldehyde dehydrogenase catalyze the first and second steps in the biosynthesis of glycine betaine in betaine-accumulating plants)
Localisation: chloroplast
Variants: simultaneous expression of Spinacia oleracea chloroplast choline monooxygenase (CMO) and betaine aldehyde dehydrogenase (BADH) genes contribute to dwarfism in transgenic Lolium perenne, phenotype, detailed overview. The transgenic plants show enhanced salt stress tolerance, 63% reduced height compared to controls, and a dwarf phenotype that occurs first after 3 months of planting into soil and is stably inherited
Cloning: coexpression of chloroplast CMO and Spinacia oleracea betaine aldehyde dehydrogenase BADH genes in Lolium perenne via particle bombardment
Names used: CMO

Kalinina, E.; Keith, B.; Kern, A.; Dyer, W. Salt- and osmotic stress-induced choline monooxygenase expression in Kochia scoparia is ABA-independent (2012), Biol. Plant., 56, 699-704.
Organisms: Bassia scoparia
Protein: biotype S1
Function: metabolism (choline monooxygenase is the first regulatory enzyme in the biosynthetic pathway for glycine betaine); the CMO upstream regulatory region reveals a number of stress response-related elements, some of which may be involved in the stress tolerance shown by this species. Salt stress is perceived differently by cells than in whole plants
Expression: down-regulated (the enzyme expression is salt- and osmotic stress-induced in seedlings, but downregulated in cell suspension culture in response to the same salt stress); up-regulated (the enzyme expression is salt- and osmotic stress-induced in seedlings, but downregulated in cell suspension culture in response to the same salt stress. CMO induction proceeds via an ABA-independent signal transduction pathway)
Source tissue: cell suspension culture; high expression level in shoots compared to roots under salt stress; root; seedling; shoot
Cloning: quantitative real-time reverse transcriptase PCR expression analysis
Names used: CMO

Luo, D.; Niu, X.; Yu, J.; Yan, J.; Gou, X.; Lu, B.R.; Liu, Y. Rice choline monooxygenase (OsCMO) protein functions in enhancing glycine betaine biosynthesis in transgenic tobacco but does not accumulate in rice (Oryza sativa L. ssp. japonica) (2012), Plant Cell Rep., 31, 1625-1635.
Organisms: Oryza sativa
Protein: OsI_24336 (B8B239) (ssp. japonica, cv. Nipponbare, CMO single copy gene)
Substrates and products: choline + O2 + 2 reduced ferredoxin + 2 H+ -> betaine aldehyde hydrate + H2O + 2 oxidized ferredoxin
Cofactors: Fe-S center (Rieske-type [2Fe-2S] cluster sequence CXHX15-17CX2H)
Metals and ions: Fe2+ (a mononuclear non-heme Fe2+, with binding sequence G/DX3-4DX2HX4-5H)
Function: metabolism (glycine betaine is a compatible quaternary amine that enables plants to tolerate abiotic stresses, including salt, drought and cold. In plants, glycine betaine is synthesized through two-step of successive oxidations from choline, catalyzed by choline monooxygenase and betaine aldehyde dehydrogenase, respectively. Oryza sativa is a typical non-glycine betaine accumulating species. The genome sequencing reveals orthologues of both choline monooxygenase and betaine aldehyde dehydrogenase, but, while the betaine aldehyde dehydrogenase is functional, the choline monooxygenase of japonica rice plant is not. Nevertheless the heterologously expressed rice enzyme is active in tabacco plants, overview)
Subunits: * 43000, recombinant enzyme, SDS-PAGE
Molecular weight: 43000 Da (* 43000, recombinant enzyme, SDS-PAGE)
Cloning: gene OsCMO, DNA and amino acid sequence determination and analysis, phylogenetic analysis, functional OsCMO expression in transgenic Nicotiana tabacum cv. Xanthinc plants using Agrobacterium tumefaciens EHA105 for transfection, overexpressing plants show increased glycine betaine content and elevated tolerance to salt stress

Mitsuya, S.; Kozaki, K.; Takabe, T. Tissue localization of the glycine betaine biosynthetic enzymes in barley leaves (2013), Plant Prod. Sci., 16, 117-122.
Organisms: Hordeum vulgare
Protein: ssp. vulgare, cv. Haruna-nijyo
Function: metabolism (choline monooxygenase is the first regulatory enzyme in the biosynthetic pathway for glycine betaine); physiological function (choline monooxygenase is the first regulatory enzyme in the biosynthetic pathway for glycine betaine, which preferentially protects young organs against salt-induced damage by altering the expression of glycine betaine biosynthetic proteins at a translational level)
Expression: down-regulated (expression of CMO protein is increased by the presence of NaCl in younger leaves but decreased in older leaves); up-regulated (salt treatment results in increased expression of the enzyme mainly in the leaves but not in the roots. Thereby the expression of CMO protein is increased by the presence of NaCl in younger leaves but decreased in older leaves)
Source tissue: bundle sheath cell (colocalization with betaine aldehyde dehydrogenase); leaf; mesophyll (colocalization with betaine aldehyde dehydrogenase); salt treatment results in increased expression of the enzyme mainly in the leaves but not in the roots; root
Names used: CMO

Mitsuya, S.; Kuwahara, J.; Ozaki, K.; Saeki, E.; Fujiwara, T.; Takabe, T. Isolation and characterization of a novel peroxisomal choline monooxygenase in barley (2011), Planta, 234, 1215-1226.
Organisms: Hordeum vulgare
Protein: HvCMO (B5UAE1) (cv. Haruna-nijyo)
Natural substrates and products: choline + O2 + 2 reduced ferredoxin + 2 H+ -> betaine aldehyde hydrate + H2O + 2 oxidized ferredoxin
Cofactors: Fe-S center (Rieske-type [2Fe-2S] cluster); Ferredoxin (dependent on)
Metals and ions: Fe2+ (in ferredoxin cofactor and a Rieske-type [2Fe-2S] cluster)
Function: metabolism (the enzyme catalyzes the first stepin biosynthesis of glycine betaine. The second step is catalyzed by betaine aldehyde dehydrogenase)
Expression: up-regulated (the expression of HvCMO protein is increased by the presence of high NaCl, accumulation of HvCMO mRNA is increased by high osmotic and low-temperature environments)
Localisation: no activity in mitochondria and the endoplasmic reticulum-containing microsome fraction, as well as chloroplasts; peroxisome
Source tissue: awn; floret; internode; leaf (high content of glycine betaine, more in the older leaf blades, but little in the florets and internodes); seedling
Subunits: x * 44800, about, sequence calculation
Molecular weight: 44800 Da (x * 44800, about, sequence calculation)
pH optimum: 8 (assay at)
Temperature optimum: 25 °C (assay at)
pI: 6.2 (sequence calculation)
Cloning: gene HvCMO, DNA and amino acid sequence determination and analysis, phylogenetic tree, quantitative real-time PCR expression analyis, recombinant expression in Saccharomyces cerevisiae strain BJ5458
Names used: CMO

Tsutsumi, K.; Yamada, N.; Cha-um, S.; Tanaka, Y.; Takabe, T. Differential accumulation of glycinebetaine and choline monooxygenase in bladder hairs and lamina leaves of Atriplex gmelini under high salinity (2015), J. Plant Physiol., 176, 101-107 .
Organisms: Atriplex gmelinii
Function: physiological function (increase of betaine content in bladder hairs under high salinity is associated with induced expression of the choline monooxygenayse protein in mature leaves)
Expression: up-regulated (increased accumulation in mature leaf with increasing concentration of NaCl)
Source tissue: leaf (mature leaf); no expression in bladder hairs or young leaf laminae

Linder, T. CMO1 encodes a putative choline monooxygenase and is required for the utilization of choline as the sole nitrogen source in the yeast Scheffersomyces stipitis (syn. Pichia stipitis) (2014), Microbiology, 160, 929-940 .
Organisms: Scheffersomyces stipitis, Scheffersomyces stipitis ATCC 58785
Cofactors: [2Fe-2S]-center [Scheffersomyces stipitis]
Metals and ions: Iron (contains a Rieske [2Fe-2S] cluster) [Scheffersomyces stipitis]
Function: physiological function (the ability to utilize choline as a sole nitrogen source correlates strongly with the presence of Cmo1. Deletion of the gene abolishes the ability of Scheffersomyces stipitis to utilize choline as the sole nitrogen source, but does not affect its ability to use methylamine, dimethylamine, trimethylamine, ethylamine, diethylamine, ethanolamine or glycine as nitrogen sources) [Scheffersomyces stipitis]
Names used: CMO1 [Scheffersomyces stipitis]

Yu, J.; Li, Y.; Tang, W.; Liu, J.; Lu, B.; Liu, Y. The accumulation of glycine betaine is dependent on choline monooxygenase (OsCMO), not on phosphoethanolamine N-methyltransferase (OsPEAMT1), in rice (Oryza sativa L. ssp. japonica) (2014), Plant Mol. Biol. Rep., 32, 916-922 .
Organisms: Oryza sativa Japonica Group
Protein: cmo1 (Q7XB43)
Function: physiological function (the intracellular glycine betaine level and the tolerance to salt stress of the transgenic lines overexpressing CMO1 are significantly enhanced)
Names used: CMO1; Os06g48510

Yamada, N.; Takahashi, H.; Kitou, K.; Sahashi, K.; Tamagake, H.; Tanaka, Y.; Takabe, T. Suppressed expression of choline monooxygenase in sugar beet on the accumulation of glycine betaine (2015), Plant Physiol. Biochem., 96, 217-221 .
Organisms: Beta vulgaris
Protein: CMO (O22553)
Function: physiological function (antisense CMO plants show decreased activity of glycine betaine synthesis from choline compared to wild-type plants, with glycine betaine contents being similar between transgenic and wild-type plants with the exception of young leaves and storage roots. Transgenic plants show enhanced susceptibility to salt stress)
Expression: up-regulated (expression is induced by salt stress)
Source tissue: leaf